Cadmium (part 17 of 30)
Mus musculus, Comparative Toxicogenomics Database, MeSH D002104

- Acetylcysteine inhibits the reaction [Cadmium results in increased cleavage of PARP1 protein] (PMID 29111403, 31521246, 32058163)
- acetylleucyl-leucyl-norleucinal inhibits the reaction [Cadmium results in increased cleavage of PARP1 protein] (PMID 29111403)
- bafilomycin A1 inhibits the reaction [Cadmium results in increased cleavage of PARP1 protein] (PMID 29111403)
- benzyloxycarbonylleucyl-leucyl-leucine aldehyde promotes the reaction [Cadmium results in increased cleavage of PARP1 protein] (PMID 31521246)
- benzyloxycarbonyl-valyl-alanyl-aspartic acid analog inhibits the reaction [Cadmium results in increased cleavage of PARP1 protein] (PMID 29111403)
- benzyloxycarbonylvalyl-alanyl-aspartyl fluoromethyl ketone inhibits the reaction [Cadmium results in increased cleavage of PARP1 protein] (PMID 33396178)
- [Cadmium Chloride results in increased abundance of Cadmium] which results in increased cleavage of PARP1 protein (PMID 30796935, 37261864)
- [Cadmium Chloride results in increased abundance of Cadmium] which results in increased expression of PARP1 protein (PMID 35870590)
- calpeptin inhibits the reaction [Cadmium results in increased cleavage of PARP1 protein] (PMID 29111403)
- Chloroquine inhibits the reaction [Cadmium results in increased cleavage of PARP1 protein] (PMID 29111403)
- Egtazic Acid inhibits the reaction [Cadmium results in increased cleavage of PARP1 protein] (PMID 29111403)
- Hemin promotes the reaction [Cadmium results in increased cleavage of PARP1 protein] (PMID 31521246)
- Selenium inhibits the reaction [Cadmium results in increased cleavage of PARP1 protein] (PMID 32058163)
- Sirolimus promotes the reaction [Cadmium results in increased cleavage of PARP1 protein] (PMID 29111403)
- SQSTM1 protein affects the reaction [Cadmium results in increased cleavage of PARP1 protein] (PMID 31521246)
- [Cadmium Chloride results in increased abundance of Cadmium] which results in increased expression of PARP14 mRNA (PMID 37236586)
- [Cadmium Chloride results in increased abundance of Cadmium] which results in decreased expression of PARP16 mRNA (PMID 37236586)
- [Cadmium Chloride results in increased abundance of Cadmium] which results in increased expression of PARP3 mRNA (PMID 37236586)
- [Cadmium Chloride results in increased abundance of Cadmium] which results in decreased expression of PARP6 mRNA (PMID 37236586)
- [Cadmium Chloride results in increased abundance of Cadmium] which results in increased expression of PASK mRNA (PMID 37236586)
- [Cadmium Chloride results in increased abundance of Cadmium] which results in increased expression of PATJ mRNA (PMID 37236586)
- [Cadmium Chloride results in increased abundance of Cadmium] which results in decreased expression of PATL1 mRNA (PMID 37236586)
- [Cadmium Chloride results in increased abundance of Cadmium] which results in decreased expression of PAWR mRNA (PMID 37236586)
- [Cadmium Chloride results in increased abundance of Cadmium] which results in decreased expression of PAXBP1 mRNA (PMID 37236586)
- [Cadmium Chloride results in increased abundance of Cadmium] which results in decreased expression of PAXIP1 mRNA (PMID 37236586)
- [Cadmium Chloride results in increased abundance of Cadmium] which results in decreased expression of PAXX mRNA (PMID 37236586)
- [Cadmium Chloride results in increased abundance of Cadmium] which results in increased expression of PBDC1 mRNA (PMID 37236586)
- [Cadmium Chloride results in increased abundance of Cadmium] which results in decreased expression of PBX3 mRNA (PMID 37236586)
- [Cadmium Chloride results in increased abundance of Cadmium] which affects the expression of PCBP2 mRNA (PMID 28111341)
- [Cadmium Chloride results in increased abundance of Cadmium] which results in increased expression of PCCA mRNA (PMID 37236586)
- [Cadmium Chloride results in increased abundance of Cadmium] which results in increased expression of PCDH10 mRNA (PMID 28111341)
- [Cadmium Chloride results in increased abundance of Cadmium] which results in increased expression of PCDH8 mRNA (PMID 28111341)
- [Cadmium Chloride results in increased abundance of Cadmium] which results in decreased expression of PCDHB18 mRNA (PMID 37236586)
- [Cadmium Chloride results in increased abundance of Cadmium] which results in increased expression of PCDHB22 mRNA (PMID 37236586)
- [Cadmium Chloride results in increased abundance of Cadmium] which results in increased expression of PCED1A mRNA (PMID 37236586)
- [Cadmium Chloride results in increased abundance of Cadmium] which results in decreased expression of PCGF6 mRNA (PMID 37236586)
- [Cadmium Chloride results in increased abundance of Cadmium] which results in decreased expression of PCID2 mRNA (PMID 37236586)
- [Cadmium Chloride results in increased abundance of Cadmium] which results in increased expression of PCK1 mRNA (PMID 38382403)
- [Cadmium Chloride results in increased abundance of Cadmium] which results in decreased expression of PCMT1 mRNA (PMID 37236586)
- [Cadmium Chloride results in increased abundance of Cadmium] which results in increased expression of PCMTD1 mRNA (PMID 37236586)
- [Cadmium Chloride results in increased abundance of Cadmium] which results in decreased expression of PCNA mRNA (PMID 37236586)
- [Tetradecanoylphorbol Acetate co-treated with [Cadmium Chloride results in increased abundance of Cadmium]] affects the expression of PCP4 mRNA (PMID 31904401)
- [Cadmium Chloride results in increased abundance of Cadmium] which results in increased expression of PCSK4 mRNA (PMID 37236586)
- [Cadmium Chloride results in increased abundance of Cadmium] which results in increased expression of PCTP mRNA (PMID 37236586)
- [Cadmium Chloride results in increased abundance of Cadmium] which affects the expression of PCX mRNA (PMID 28111341)
- [Cadmium Chloride results in increased abundance of Cadmium] which results in increased expression of PCX mRNA (PMID 37236586)
- [Cadmium Chloride results in increased abundance of Cadmium] which results in increased expression of PCYOX1 mRNA (PMID 37236586)
- [Cadmium Chloride results in increased abundance of Cadmium] which results in increased expression of PCYT2 mRNA (PMID 37236586)
- [Cadmium Chloride results in increased abundance of Cadmium] which results in increased expression of PDAP1 mRNA (PMID 37236586)
- [Cadmium Chloride results in increased abundance of Cadmium] which results in decreased expression of PDCD6 mRNA (PMID 37236586)
- [Cadmium Chloride results in increased abundance of Cadmium] which results in decreased expression of PDCD7 mRNA (PMID 37236586)
- [Cadmium Chloride results in increased abundance of Cadmium] which results in decreased expression of PDCL3 mRNA (PMID 37236586)
- [Cadmium Chloride results in increased abundance of Cadmium] which results in decreased expression of PDE1C mRNA (PMID 37325564)
- [Cadmium Chloride results in increased abundance of Cadmium] which results in decreased expression of PDE3A mRNA (PMID 37236586)
- [Cadmium Chloride results in increased abundance of Cadmium] which results in increased expression of PDE3B mRNA (PMID 38382403)
- [Cadmium Chloride results in increased abundance of Cadmium] which affects the expression of PDE7A mRNA (PMID 28111341)
- [Cadmium Chloride results in increased abundance of Cadmium] which results in decreased expression of PDE7B mRNA (PMID 37236586)
- [Cadmium Chloride results in increased abundance of Cadmium] which results in decreased expression of PDGFB mRNA (PMID 32917723)
- [Cadmium Chloride results in increased abundance of Cadmium] which results in decreased expression of PDGFC mRNA (PMID 37236586, 37325564)
- [Cadmium Chloride results in increased abundance of Cadmium] which results in increased expression of PDGFRB mRNA (PMID 37325564)
- [Cadmium Chloride results in increased abundance of Cadmium] which results in increased oxidation of PDHA1 protein (PMID 30529385)
- [Cadmium Chloride results in increased abundance of Cadmium] which results in decreased expression of PDIA3 mRNA (PMID 37236586)
- [Cadmium Chloride results in increased abundance of Cadmium] which results in decreased expression of PDIA6 mRNA (PMID 37236586)
- [Cadmium Chloride results in increased abundance of Cadmium] which results in increased expression of PDIK1L mRNA (PMID 37236586)
- [Cadmium Chloride results in increased abundance of Cadmium] which results in decreased expression of PDK4 mRNA (PMID 37236586)
- [Cadmium Chloride results in increased abundance of Cadmium] which results in decreased expression of PDXK mRNA (PMID 37325564)
- [Cadmium Chloride results in increased abundance of Cadmium] which results in decreased expression of PDZD8 mRNA (PMID 37236586)
- [Cadmium Chloride results in increased abundance of Cadmium] which results in increased expression of PDZK1 mRNA (PMID 37236586)
- [Cadmium Chloride results in increased abundance of Cadmium] which results in increased expression of PEBP1 mRNA (PMID 37236586)
- [Cadmium Chloride results in increased abundance of Cadmium] which results in increased expression of PECR mRNA (PMID 37236586)
- [Cadmium Chloride results in increased abundance of Cadmium] which results in decreased expression of PEG10 mRNA (PMID 37236586)
- [Cadmium Chloride results in increased abundance of Cadmium] which results in decreased expression of PEG3 mRNA (PMID 37325564)
- [Cadmium Chloride results in increased abundance of Cadmium] which results in decreased expression of PELI1 mRNA (PMID 37236586)
- [Cadmium Chloride results in increased abundance of Cadmium] which results in increased expression of PER1 mRNA (PMID 37236586)
- [Cadmium Chloride results in increased abundance of Cadmium] which results in increased expression of PER2 mRNA (PMID 37236586)
- [Cadmium Chloride results in increased abundance of Cadmium] which results in increased expression of PER3 mRNA (PMID 37236586)
- [Cadmium Chloride results in increased abundance of Cadmium] which results in decreased expression of PEX11A mRNA (PMID 37236586)
- [Cadmium Chloride results in increased abundance of Cadmium] which results in increased expression of PEX13 mRNA (PMID 37325564)
- [Cadmium Chloride results in increased abundance of Cadmium] which results in increased expression of PEX26 mRNA (PMID 37236586)
- [Cadmium Chloride results in increased abundance of Cadmium] which results in increased expression of PEX3 mRNA (PMID 37325564)
- [Cadmium Chloride results in increased abundance of Cadmium] which results in increased expression of PFDN1 mRNA (PMID 37236586, 37325564)
- [Cadmium Chloride results in increased abundance of Cadmium] which affects the expression of PFKFB1 mRNA (PMID 37236586)
- [Cadmium Chloride results in increased abundance of Cadmium] which affects the expression of PFKFB2 mRNA (PMID 37236586)
- [Cadmium Chloride results in increased abundance of Cadmium] which results in increased expression of PFKFB3 mRNA (PMID 37236586)
- [Cadmium Chloride results in increased abundance of Cadmium] which results in increased expression of PFKFB3 protein (PMID 32917723)
- [Cadmium Chloride results in increased abundance of Cadmium] which results in decreased expression of PFKL mRNA (PMID 37236586)
- [Cadmium co-treated with Arsenic co-treated with Mercury co-treated with Diclofenac co-treated with flumequine] results in increased expression of PFKL mRNA (PMID 38945390)
- Sodium Selenite inhibits the reaction [[Cadmium co-treated with Arsenic co-treated with Mercury co-treated with Diclofenac co-treated with flumequine] results in increased expression of PFKL mRNA] (PMID 38945390)
- [Cadmium Chloride results in increased abundance of Cadmium] which results in increased expression of PFKM mRNA (PMID 32917723)
- [Cadmium Chloride results in increased abundance of Cadmium] which results in decreased expression of PFKP mRNA (PMID 37236586)
- [Cadmium Chloride results in increased abundance of Cadmium] which results in decreased expression of PGA5 mRNA (PMID 37325564)
- [Cadmium Chloride results in increased abundance of Cadmium] which results in increased expression of PGAM5 mRNA (PMID 37325564)
- [Cadmium Chloride results in increased abundance of Cadmium] which results in increased expression of PGAP4 mRNA (PMID 37236586)
- [Cadmium Chloride results in increased abundance of Cadmium] which results in increased expression of PGCKA1 mRNA (PMID 37236586)
- [Cadmium Chloride results in increased abundance of Cadmium] which results in decreased expression of PGF mRNA (PMID 29373603)
- [Cadmium Chloride results in increased abundance of Cadmium] which results in increased expression of PGGHG mRNA (PMID 37236586)
- [Cadmium Chloride results in increased abundance of Cadmium] which results in decreased expression of PGGT1B mRNA (PMID 37236586)
- [Cadmium Chloride results in increased abundance of Cadmium] which affects the expression of PGLS mRNA (PMID 37236586)
- [Cadmium Chloride results in increased abundance of Cadmium] which results in increased expression of PGM5 mRNA (PMID 37236586)
- [Cadmium Chloride results in increased abundance of Cadmium] which results in decreased expression of PGPEP1 mRNA (PMID 28111341)
- [Cadmium Chloride results in increased abundance of Cadmium] which results in increased expression of PGR mRNA (PMID 37325564)
- [Cadmium co-treated with Methimazole] results in decreased expression of PGR mRNA (PMID 17408746)
- [Cadmium Chloride results in increased abundance of Cadmium] which results in increased expression of PHACTR4 mRNA (PMID 28111341)
- [Cadmium Chloride results in increased abundance of Cadmium] which results in increased expression of PHAX mRNA (PMID 28111341)
- [Cadmium Chloride results in increased abundance of Cadmium] which results in increased expression of PHC1 mRNA (PMID 28111341)
- [Cadmium Chloride results in increased abundance of Cadmium] which results in decreased expression of PHC3 mRNA (PMID 37236586)
- [Cadmium Chloride results in increased abundance of Cadmium] which results in increased expression of PHC3 mRNA (PMID 28111341)
- [Cadmium Chloride results in increased abundance of Cadmium] which results in decreased expression of PHF1 mRNA (PMID 37325564)
- [Cadmium Chloride results in increased abundance of Cadmium] which results in decreased expression of PHF13 mRNA (PMID 37236586)
- [Cadmium Chloride results in increased abundance of Cadmium] which results in increased expression of PHF19 mRNA (PMID 37236586)
- [Cadmium Chloride results in increased abundance of Cadmium] which results in decreased expression of PHF20L1 mRNA (PMID 37236586)
- [Cadmium Chloride results in increased abundance of Cadmium] which results in increased expression of PHF23 mRNA (PMID 37236586)
- [Cadmium Chloride results in increased abundance of Cadmium] which results in increased expression of PHF6 mRNA (PMID 37236586)
- [Cadmium Chloride results in increased abundance of Cadmium] which results in decreased expression of PHKA1 mRNA (PMID 37236586)
- [Cadmium Chloride results in increased abundance of Cadmium] which results in increased expression of PHKA2 mRNA (PMID 37236586)
- [Cadmium Chloride results in increased abundance of Cadmium] which results in decreased expression of PHLDA1 mRNA (PMID 37325564)
- [Cadmium Chloride results in increased abundance of Cadmium] which results in increased expression of PHLDA1 mRNA (PMID 37236586)
- [Cadmium Chloride results in increased abundance of Cadmium] which results in increased expression of PHLDA2 mRNA (PMID 35770551)
- [Cadmium Chloride results in increased abundance of Cadmium] which results in increased expression of PHLDB1 mRNA (PMID 37325564)
- [Cadmium Chloride results in increased abundance of Cadmium] which results in decreased expression of PHLDB3 mRNA (PMID 37325564)
- [Cadmium Chloride results in increased abundance of Cadmium] which results in decreased expression of PHLPP2 mRNA (PMID 37236586)
- [Cadmium Chloride results in increased abundance of Cadmium] which results in decreased expression of PHOSPHO1 mRNA (PMID 37236586)
- [Cadmium Chloride results in increased abundance of Cadmium] which results in decreased expression of PHOSPHO2 mRNA (PMID 37236586)
- [Cadmium Chloride results in increased abundance of Cadmium] which results in increased expression of PHOSPHO2 mRNA (PMID 37325564)
- [Cadmium Chloride results in increased abundance of Cadmium] which affects the expression of PHTF1 mRNA (PMID 28111341)
- [Cadmium Chloride results in increased abundance of Cadmium] which results in increased expression of PHYHIPL mRNA (PMID 28111341)
- [Cadmium Chloride results in increased abundance of Cadmium] which results in increased expression of PHYKPL mRNA (PMID 37236586)
- [Cadmium Chloride results in increased abundance of Cadmium] which results in decreased expression of PIAS2 mRNA (PMID 37236586)
- [Cadmium Chloride results in increased abundance of Cadmium] which results in increased expression of PIAS2 mRNA (PMID 28111341)
- [Cadmium Chloride results in increased abundance of Cadmium] which results in decreased expression of PID1 mRNA (PMID 37236586)
- [Cadmium Chloride results in increased abundance of Cadmium] which results in increased expression of PIEZO1 mRNA (PMID 37236586)
- [Cadmium Chloride results in increased abundance of Cadmium] which results in decreased expression of PIGA mRNA (PMID 37236586)
- [Cadmium Chloride results in increased abundance of Cadmium] which results in decreased expression of PIGM mRNA (PMID 37236586)
- [Cadmium Chloride results in increased abundance of Cadmium] which results in increased expression of PIGM mRNA (PMID 37325564)
- [Cadmium Chloride results in increased abundance of Cadmium] which results in increased expression of PIGP mRNA (PMID 37236586)
- [Cadmium Chloride results in increased abundance of Cadmium] which results in increased expression of PIGR mRNA (PMID 28111341)
- [Cadmium Chloride results in increased abundance of Cadmium] which results in increased expression of PIGT mRNA (PMID 28111341)
- [Cadmium Chloride results in increased abundance of Cadmium] which results in increased expression of PIGU mRNA (PMID 37236586)
- [Cadmium Chloride results in increased abundance of Cadmium] which results in decreased expression of PIK3AP1 mRNA (PMID 31614173)
- [Cadmium Chloride results in increased abundance of Cadmium] which results in decreased expression of PIK3R4 mRNA (PMID 37236586)
- 3-(2,4-dichloro-5-methoxyphenyl)-2-sulfanyl-4(3H)-quinazolinone inhibits the reaction [[Cadmium Chloride results in increased abundance of Cadmium] which results in increased expression of PINK1 protein] (PMID 34952138)
- Acetylcarnitine inhibits the reaction [Cadmium results in increased expression of PINK1] (PMID 25464205)
- Acetylcysteine inhibits the reaction [Cadmium results in increased expression of PINK1] (PMID 25464205)
- [Cadmium Chloride results in increased abundance of Cadmium] which results in increased expression of PINK1 protein (PMID 34952138, 37022104)
- Cyclosporine inhibits the reaction [Cadmium results in increased expression of PINK1] (PMID 25464205)
- PINK1 protein affects the reaction [[Cadmium Chloride results in increased abundance of Cadmium] which results in increased expression of PRKN protein] (PMID 34952138)
- PINK1 protein affects the reaction [[Cadmium Chloride results in increased abundance of Cadmium] which results in increased expression of SQSTM1 protein] (PMID 34952138)
- [Cadmium Chloride results in increased abundance of Cadmium] which results in decreased expression of PIP4K2B mRNA (PMID 37236586)
- [Cadmium Chloride results in increased abundance of Cadmium] which results in decreased expression of PIP4K2C mRNA (PMID 37236586)
- [Cadmium Chloride results in increased abundance of Cadmium] which results in increased expression of PIP4P2 mRNA (PMID 37236586)
- [Cadmium Chloride results in increased abundance of Cadmium] which results in decreased expression of PIP5K1C mRNA (PMID 37236586)
- [Cadmium Chloride results in increased abundance of Cadmium] which results in increased expression of PIRA12 mRNA (PMID 37236586)
- [Cadmium Chloride results in increased abundance of Cadmium] which results in decreased expression of PIRA6 mRNA (PMID 37236586)
- [Cadmium Chloride results in increased abundance of Cadmium] which results in decreased expression of PISD-PS2 mRNA (PMID 37325564)
- [Cadmium Chloride results in increased abundance of Cadmium] which results in increased expression of PITPNA mRNA (PMID 28111341, 37325564)
- [Cadmium Chloride results in increased abundance of Cadmium] which affects the expression of PITPNC1 mRNA (PMID 37236586)
- [Cadmium Chloride results in increased abundance of Cadmium] which results in increased expression of PITPNM1 mRNA (PMID 37236586)
- [Cadmium Chloride results in increased abundance of Cadmium] which results in decreased expression of PITX3 mRNA (PMID 37236586)
- [Cadmium Chloride results in increased abundance of Cadmium] which results in decreased expression of PKD1 mRNA (PMID 37325564)
- [Cadmium Chloride results in increased abundance of Cadmium] which results in increased expression of PKD1L3 mRNA (PMID 28111341)
- [Cadmium Chloride results in increased abundance of Cadmium] which results in increased expression of PKD2 mRNA (PMID 37236586)
- [Cadmium Chloride results in increased abundance of Cadmium] which results in decreased expression of PKDCC mRNA (PMID 37236586)
- [Cadmium Chloride results in increased abundance of Cadmium] which results in increased expression of PKDREJ mRNA (PMID 37236586)
- [Cadmium Chloride results in increased abundance of Cadmium] which affects the expression of PKIG mRNA (PMID 37236586)
- [Cadmium Chloride results in increased abundance of Cadmium] which results in increased expression of PKLR mRNA (PMID 37236586)
- [Cadmium co-treated with Arsenic co-treated with Mercury co-treated with Diclofenac co-treated with flumequine] results in decreased expression of PKLR mRNA (PMID 38945390)
- Sodium Selenite promotes the reaction [[Cadmium co-treated with Arsenic co-treated with Mercury co-treated with Diclofenac co-treated with flumequine] results in decreased expression of PKLR mRNA] (PMID 38945390)
- [Cadmium Chloride results in increased abundance of Cadmium] which results in increased expression of PKM mRNA (PMID 32917723)
- [Cadmium Chloride results in increased abundance of Cadmium] which results in increased expression of PKM protein (PMID 34481905)
- [Cadmium Chloride results in increased abundance of Cadmium] which results in decreased expression of PKMYT1 mRNA (PMID 37325564)
- [Cadmium Chloride results in increased abundance of Cadmium] which results in decreased expression of PKN2 mRNA (PMID 37236586)
- [Cadmium Chloride results in increased abundance of Cadmium] which results in increased expression of PKP3 mRNA (PMID 28111341, 37236586)
- 2-(2-amino-3-methoxyphenyl)-4H-1-benzopyran-4-one inhibits the reaction [Cadmium results in increased phosphorylation of PLA2G4A protein] (PMID 15212812)
- [Cadmium results in increased activity of PLA2G4A protein] which results in increased abundance of Dinoprostone (PMID 15212812)
- [Cadmium Chloride results in increased abundance of Cadmium] which results in increased expression of PLA2G7 mRNA (PMID 37236586)
- [Cadmium Chloride results in increased abundance of Cadmium] which results in increased expression of PLA2R1 mRNA (PMID 37325564)
- [Cadmium Chloride results in increased abundance of Cadmium] which results in decreased expression of PLAA mRNA (PMID 37236586)
- [Cadmium Chloride results in increased abundance of Cadmium] which results in increased expression of PLAAT3 mRNA (PMID 38382403)
- [Cadmium Chloride results in increased abundance of Cadmium] which results in increased expression of PLAC8 mRNA (PMID 37236586)
- [Cadmium Chloride results in increased abundance of Cadmium] which results in increased expression of PLAGL1 mRNA (PMID 36200916)
- [Cadmium Chloride results in increased abundance of Cadmium] which results in increased expression of PLAU mRNA (PMID 37236586)
- [Cadmium Chloride results in increased abundance of Cadmium] which results in increased expression of PLAUR mRNA (PMID 37236586)
- [Cadmium Chloride results in increased abundance of Cadmium] which results in decreased expression of PLBD1 mRNA (PMID 37325564)
- [Cadmium Chloride results in increased abundance of Cadmium] which results in decreased expression of PLD2 mRNA (PMID 37325564)
- [Cadmium Chloride results in increased abundance of Cadmium] which results in increased expression of PLD2 mRNA (PMID 37236586)
- [Cadmium Chloride results in increased abundance of Cadmium] which results in increased expression of PLD4 mRNA (PMID 37236586)
- [Cadmium Chloride results in increased abundance of Cadmium] which results in increased expression of PLD6 mRNA (PMID 28111341)
- [Cadmium Chloride results in increased abundance of Cadmium] which affects the expression of PLEC mRNA (PMID 28111341)
- [Cadmium Chloride results in increased abundance of Cadmium] which results in decreased expression of PLEC mRNA (PMID 37325564)
- [Cadmium Chloride results in increased abundance of Cadmium] which results in decreased expression of PLEKHA1 mRNA (PMID 37236586)
- [Cadmium Chloride results in increased abundance of Cadmium] which results in increased expression of PLEKHA3 mRNA (PMID 28111341)
- [Cadmium Chloride results in increased abundance of Cadmium] which results in increased expression of PLEKHA6 mRNA (PMID 37236586)
- [Cadmium Chloride results in increased abundance of Cadmium] which results in increased expression of PLEKHF1 mRNA (PMID 37236586)
- [Cadmium Chloride results in increased abundance of Cadmium] which affects the expression of PLEKHG3 mRNA (PMID 37236586)
- [Cadmium Chloride results in increased abundance of Cadmium] which results in decreased expression of PLEKHH2 mRNA (PMID 37236586)
- [Cadmium Chloride results in increased abundance of Cadmium] which results in decreased expression of PLEKHH3 mRNA (PMID 37236586)
- [Cadmium Chloride results in increased abundance of Cadmium] which results in decreased expression of PLEKHM2 mRNA (PMID 37236586)
- [Cadmium Chloride results in increased abundance of Cadmium] which results in increased expression of PLEKHO1 mRNA (PMID 37236586)
- [Cadmium Chloride results in increased abundance of Cadmium] which results in increased expression of PLEKHO2 mRNA (PMID 37236586)
- [Cadmium Chloride results in increased abundance of Cadmium] which results in increased expression of PLIN1 mRNA (PMID 38382403)
- [Cadmium Chloride results in increased abundance of Cadmium] which results in decreased expression of PLIN2 mRNA (PMID 33259630, 37236586)
- [Cadmium Chloride results in increased abundance of Cadmium] which results in decreased expression of PLIN4 mRNA (PMID 37236586)
- [Cadmium Chloride results in increased abundance of Cadmium] which results in increased expression of PLIN4 mRNA (PMID 38382403)
- [Cadmium Chloride results in increased abundance of Cadmium] which results in decreased expression of PLIN5 mRNA (PMID 28111341, 37236586)
- [Cadmium Chloride results in increased abundance of Cadmium] which results in increased expression of PLIN5 mRNA (PMID 38382403)
- [Cadmium Chloride results in increased abundance of Cadmium] which results in decreased expression of PLK3 mRNA (PMID 37236586)
- [Cadmium Chloride results in increased abundance of Cadmium] which results in increased expression of PLK4 mRNA (PMID 28111341)
- [Cadmium Chloride results in increased abundance of Cadmium] which results in increased expression of PLN mRNA (PMID 28111341, 37236586)
- NPS R-467 inhibits the reaction [Cadmium results in decreased phosphorylation of PLN protein] (PMID 36983052)
- [Cadmium Chloride results in increased abundance of Cadmium] which results in increased expression of PLOD1 mRNA (PMID 37236586)
- [Cadmium Chloride results in increased abundance of Cadmium] which results in decreased expression of PLPP1 mRNA (PMID 37236586)
- [Cadmium Chloride results in increased abundance of Cadmium] which results in increased expression of PLPP2 mRNA (PMID 37236586, 37325564)
- [Cadmium Chloride results in increased abundance of Cadmium] which results in increased expression of PLPP5 mRNA (PMID 37236586)
- [Cadmium Chloride results in increased abundance of Cadmium] which results in decreased expression of PLPP6 mRNA (PMID 37236586)
- [Cadmium Chloride results in increased abundance of Cadmium] which results in increased expression of PLPPR3 mRNA (PMID 37236586)
- [Cadmium Chloride results in increased abundance of Cadmium] which results in decreased expression of PLRG1 mRNA (PMID 37236586)
- [Cadmium Chloride results in increased abundance of Cadmium] which results in decreased expression of PLSCR2 mRNA (PMID 37236586)
- [Cadmium Chloride results in increased abundance of Cadmium] which affects the expression of PLSCR3 mRNA (PMID 28111341)
- [Cadmium Chloride results in increased abundance of Cadmium] which results in increased expression of PLTP mRNA (PMID 38382403)
- [Cadmium Chloride results in increased abundance of Cadmium] which results in increased expression of PLXDC2 mRNA (PMID 37236586)
- [Tetradecanoylphorbol Acetate co-treated with [Cadmium Chloride results in increased abundance of Cadmium]] affects the expression of PLXDC2 mRNA (PMID 31904401)
- [Cadmium Chloride results in increased abundance of Cadmium] which results in decreased expression of PLXNA1 mRNA (PMID 37236586)
- [Cadmium Chloride results in increased abundance of Cadmium] which results in decreased expression of PLXNA4 mRNA (PMID 37236586)
- [Cadmium Chloride results in increased abundance of Cadmium] which results in decreased expression of PLXNB2 mRNA (PMID 37325564)
- [Cadmium Chloride results in increased abundance of Cadmium] which results in increased expression of PLXNB2 mRNA (PMID 37236586)
- [Cadmium Chloride results in increased abundance of Cadmium] which results in increased expression of PLXND1 mRNA (PMID 37236586)
